The Diguetoxin (Diguetoxin) Family (TC 8.B.30)
==============================================

Transporter Classification Database family. Class 8: Accessory Factors Involved in Transport; subclass 8.B: Ribosomally synthesized protein/peptide toxins/agonists that target channels and carriers.

The Diguetoxin (Diguetoxin) Family Insecticidal toxins frequently target voltage-gated cation channels (TC# 1.A.1) (Krapcho et al. 1995, Bloomquist et al. 1996). One such toxin, Dc1a, promotes opening of insect Nav channels. The toxin binds to the S1-S2 and S3-S4 loops in the domain II voltage-sensor (i.e., receptor site 4). The American cockroach P.americana is largely resistant to the effects of this toxin due to an unusual sequence within the domain II S1-S2 loop. In vivo, the toxin paralyzes lepidopteran and dipteran larvae. Paralyzed insects ultimately die from secondary effects of starvation and dehydration (Bende et al. 2014). The toxin has no effect on the human Nav channel subtypes Nav1.1 - Nav1.7, and has no effect on hERG (Kv11.1) and Kv2.1. It is non-toxic to mice (Bende et al. 2014).